Drug group: CYP3A/CYP3A4 inhibitor
KEGG drug group DG02852

Class
- Metabolizing enzyme inhibitor

Members
- CYP3A4 inhibitor
- D00282  Clotrimazole (JP19/USP/INN)  <JP/US>
- DG00017  Cimetidine
- D00295  Cimetidine (JP19/USP/INN)  <JP/US>
- D03503  Cimetidine hydrochloride (USP)  <US>
- D10246  Omeprazole, clarithromycin and amoxicillin
- D08774  Amoxicillin hydrate, clarithromycin and lansoprazole  <US>
- D10519  Rabeprazole, amoxicillin and clarithromycin
- D10775  Vonoprazan, amoxicillin and clarithromycin  <JP>
- DG00066  Aprepitant
- D02968  Aprepitant (JAN/USP/INN)  <JP/US>
- D10895  Fosaprepitant (INN)
- D06597  Fosaprepitant dimeglumine (USAN); Fosaprepitant meglumine (JAN)  <JP/US>
- D09394  Fidaxomicin (JAN/USAN)  <JP/US>
- DG01283  Teneligliptin
- D08616  Teneligliptin (INN)
- D09756  Teneligliptin hydrobromide hydrate (JAN)  <JP>
- D11968  Teneligliptin hydrobromide (JAN)
- DG03079  Berotralstat
- D11673  Berotralstat (USAN/INN)
- D11674  Berotralstat hydrochloride (JAN/USAN)  <JP/US>
- DG00329  Verapamil
- D02356  Verapamil (USAN/INN)
- D00619  Verapamil hydrochloride (JP19/USP)  <JP/US>
- D00351  Ketoconazole (JP19/USP)  <JP/US>
- DG00371  Fluconazole
- D00322  Fluconazole (JP19/USP/INN)  <JP/US>
- D01429  Fosfluconazole (JAN/INN)  <JP>
- D01980  Luliconazole (JAN/USAN/INN)  <JP/US>
- DG00452  Bromocriptine
- D03165  Bromocriptine (USAN/INN)
- D00780  Bromocriptine mesylate (USP); Bromocriptine mesilate (JP19)  <JP/US>
- DG00461  Ethinylestradiol
- D00554  Ethinyl estradiol (USP); Ethinylestradiol (JP19/INN)  <JP>
- D07928  Ethinylestradiol propanesulfonate
- DG01903  Midecamycin
- D01339  Midecamycin (JP19/INN)
- D01636  Midecamycin acetate (JP19)
- DG00604  Josamycin
- D01235  Josamycin (JP19/USAN/INN)
- D05351  Josamycin propionate (JP19)
- D01322  Troleandomycin (USAN/INN); Triacetyloleandomycin (JAN)
- DG00605  Clarithromycin
- D00276  Clarithromycin (JP19/USP/INN)  <JP/US>
- D07710  Clarithromycin lactobionate
- D00854  Quinupristin and dalfopristin
- D00350  Itraconazole (JP19/USP)  <JP/US>
- D02555  Posaconazole (JAN/USAN/INN)  <JP/US>
- DG00654  Indinavir
- C07051  Indinavir
- D03833  Indinavir (USAN)
- D00897  Indinavir sulfate (USP)
- D02861  Indinavir sulfate ethanolate (JAN)
- DG00655  Nelfinavir
- D08259  Nelfinavir (INN)
- D00899  Nelfinavir mesylate (USAN/INN); Nelfinavir mesilate (JAN)  <US>
- DG00656  Fosamprenavir
- D02497  Fosamprenavir (INN)
- D02867  Fosamprenavir calcium hydrate (JAN)
- D03835  Fosamprenavir calcium (USAN)  <US>
- D03837  Fosamprenavir sodium (USAN)
- DG00657  Atazanavir
- D07471  Atazanavir (INN)
- D01276  Atazanavir sulfate (JAN/USAN)  <US>
- DG00659  Darunavir
- D03656  Darunavir (USAN/INN)  <US>
- D06478  Darunavir ethanolate (JAN)  <JP/US>
- D12637  Darunavir hydrate  <US>
- D12752  Darunavir propylene glycolate  <US>
- D09012  Telaprevir (JAN/USAN/INN)
- D10582  Dasabuvir, ombitasvir, paritaprevir and ritonavir
- D10745  Ombitasvir, paritaprevir and ritonavir
- D00753  Sirolimus (JAN/USAN/INN)  <JP/US>
- D00961  Bicalutamide (JP19/USP/INN)  <JP/US>
- D00960  Anastrozole (JP19/USP/INN)  <JP/US>
- D00184  Cyclosporine (USP); Ciclosporin (JP19)  <JP/US>
- D05928  Stiripentol (JAN/USAN/INN)  <JP/US>
- D04641  Istradefylline (JAN/USAN/INN)  <JP/US>
- DG00946  Fluvoxamine
- D07984  Fluvoxamine (INN)
- D00824  Fluvoxamine maleate (JP19/USP)  <JP/US>
- D08837  Aclidinium bromide (JAN/USAN/INN)  <JP/US>
- D00707  Fomepizole (JAN/USAN/INN)  <JP/US>
- D09799  Carotegrast methyl (JAN)  <JP>
- Miconazole
- D00416  Miconazole (JP19/USP/INN)  <JP/US>
- D00882  Miconazole nitrate (JP19/USP)  <JP/US>
- Ranitidine
- D00422  Ranitidine (USAN/INN)
- D00673  Ranitidine hydrochloride (JP19/USP)  <US>
- D05699  Ranitidine bismuth citrate (USAN)
- D04768  Lonafarnib (JAN/USAN/INN)  <JP/US>
- D09017  Ticagrelor (JAN/USAN/INN)  <JP/US>
- Fostamatinib
- D09347  Fostamatinib (USAN)
- D09348  Fostamatinib disodium (USAN); Fostamatinib sodium hydrate (JAN)  <JP/US>
- Dronedarone
- D02537  Dronedarone (INN)
- D03914  Dronedarone hydrochloride (USP)  <US>
- Conivaptan
- D07748  Conivaptan (INN)
- D01236  Conivaptan hydrochloride (JAN/USAN)
- Mibefradil
- D08217  Mibefradil (INN)
- D05024  Mibefradil dihydrochloride (USAN)
- Ravuconazole
- D02556  Ravuconazole (prop.INN)
- D10762  Fosravuconazole L-lysine ethanolate (JAN)  <JP>
- Erythromycin
- D00140  Erythromycin (JP19/USP/INN)  <JP/US>
- D00851  Erythromycin estolate (USP); Erythromycin estorate (JAN)
- D01361  Erythromycin ethylsuccinate (JP19/USP)  <JP/US>
- D02009  Erythromycin lactobionate (JP19/USP)  <JP/US>
- D02184  Erythromycin stearate (JP19/USP)  <JP>
- D02523  Erythromycin acistrate (USAN)
- D02524  Erythromycin gluceptate (USP)
- D02525  Erythromycin propionate (USAN)
- D03098  Berythromycin (USAN/INN)
- D04054  Erythromycin salnacedin (USAN)
- D07909  Erythromycin thiocyanate
- D07910  Erythromycin stinoprate (INN)
- D00585  Mifepristone (JAN/USAN/INN)  <US>
- D12586  Mifepristone and misoprostol  <JP>
- D01078  Telithromycin (JAN/USAN/INN)
- Norfloxacin
- D00210  Norfloxacin (JP19/USP/INN)  <JP>
- D08287  Norfloxacin nicotinate
- D00578  Voriconazole (JP19/USP/INN)  <JP/US>
- D00427  Ritonavir (JAN/USP/INN)  <JP/US>
- D00894  Amprenavir (JAN/USAN/INN)
- Ensitrelvir
- D12619  Ensitrelvir (USAN/INN)
- D12353  Ensitrelvir fumarate (USAN); Ensitrelvir fumaric acid (JAN)  <JP>
- D12269  Nirmatrelvir and ritonavir  <JP/US>
- Delavirdine
- D07782  Delavirdine (INN)
- D00895  Delavirdine mesylate (USAN); Delavirdine mesilate (JAN)
- D08876  Boceprevir (INN/USAN)
- Simeprevir
- D10081  Simeprevir (JAN/USAN)
- D10469  Simeprevir sodium (JAN)
- Daclatasvir
- D10065  Daclatasvir (USAN)
- D10105  Daclatasvir dihydrochloride (USAN); Daclatasvir hydrochloride (JAN)
- Grazoprevir
- D11565  Grazoprevir (USAN/INN)
- D10639  Grazoprevir (USAN); Grazoprevir hydrate (JAN)
- D10756  Elvitegravir, cobicistat, emtricitabine and tenofovir disoproxil  <US>
- D02498  Lopinavir and ritonavir  <JP/US>
- D10832  Darunavir and cobicistat  <JP/US>
- D10753  Atazanavir and cobicistat  <US>
- D10755  Elvitegravir, cobicistat, emtricitabine and tenofovir alafenamide  <JP/US>
- D11382  Darunavir, cobicistat, emtricitabine and tenofovir alafenamide  <JP/US>
- D10801  Letermovir (JAN/USAN/INN)  <JP/US>
- D09731  Crizotinib (JAN/USAN/INN)  <JP/US>
- D10551  Ceritinib (JAN/USAN/INN)  <JP/US>
- D12050  Pirtobrutinib (JAN/USAN)  <JP/US>
- D10926  Entrectinib (JAN/USAN/INN)  <JP/US>
- D11371  Capivasertib (JAN/USAN)  <JP/US>
- D12049  Camizestrant (JAN/USAN)
- Belumosudil
- D11815  Belumosudil (USAN)
- D11816  Belumosudil mesylate (USAN); Belumosudil mesilate (JAN)  <JP/US>
- D11970  Ritlecitinib tosylate (USAN); Ritlecitinib tosilate (JAN)  <JP/US>
- Fluoxetine
- D00326  Fluoxetine (USAN/INN)
- D00823  Fluoxetine hydrochloride (JAN/USP)  <US>
- D09881  Cobicistat (JAN/USAN/INN)  <US>
- Isavuconazonium
- D10644  Isavuconazonium (USAN)
- D10643  Isavuconazonium sulfate (JAN/USAN)  <JP/US>
- D11920  Pimitespib (JAN)  <JP>
- D01425  Lopinavir (JAN/USP/INN)
- D05152  Netupitant (USAN/INN)
